Reactions and enzymes of one metabolic pathway
1. (S)-malate + NAD+ = oxaloacetate + NADH + H+
   enzyme: L-lactate dehydrogenase (EC 1.1.1.27) [Homo sapiens LDHAL6A, LDHAL6B, LDHA, LDHB, LDHC; Mus musculus Ldha, Ldhb, Ldhc; Bacillus subtilis subsp. subtilis str. 168 ldh]; D-lactate dehydrogenase (EC 1.1.1.28) [Escherichia coli K-12 ldhA]; malate dehydrogenase [NAD(P)+] (EC 1.1.1.299); L-2-hydroxycarboxylate dehydrogenase (NAD+) (EC 1.1.1.337); malate dehydrogenase (EC 1.1.1.37) [Homo sapiens MDH1, MDH2, PHGDH; Mus musculus Mdh1, Mdh2; Saccharomyces cerevisiae S288C MDH2, MDH1, MDH3; Escherichia coli K-12 mdh; Arabidopsis thaliana MDH1, MDH2, MDH3, At1g53240, At3g15020, At3g47520, PMDH1, PMDH2; Bacillus subtilis subsp. subtilis str. 168 mdh]; L-2-hydroxycarboxylate dehydrogenase [NAD(P)+] (EC 1.1.1.375); malate dehydrogenase (oxaloacetate-decarboxylating) (EC 1.1.1.38) [Homo sapiens ME2; Mus musculus Me2; Saccharomyces cerevisiae S288C MAE1; Escherichia coli K-12 maeA; Bacillus subtilis subsp. subtilis str. 168 mleA, maeA, malS]; hydroxypyruvate reductase (EC 1.1.1.81) [Homo sapiens GRHPR; Mus musculus Grhpr; Saccharomyces cerevisiae S288C GOR1; Escherichia coli K-12 ghrA, ghrB; Arabidopsis thaliana HPR2, HPR3]; malate dehydrogenase (NADP+) (EC 1.1.1.82) [Arabidopsis thaliana At5g58330]; 3-isopropylmalate dehydrogenase (EC 1.1.1.85) [Saccharomyces cerevisiae S288C LEU2; Escherichia coli K-12 leuB; Arabidopsis thaliana IMDH1, IMDH2, IMDH3; Bacillus subtilis subsp. subtilis str. 168 leuB]; phosphoglycerate dehydrogenase (EC 1.1.1.95) [Homo sapiens PHGDH; Mus musculus Phgdh; Saccharomyces cerevisiae S288C SER33, SER3; Escherichia coli K-12 serA; Arabidopsis thaliana PGDH1, PGDH2, PGDH3; Bacillus subtilis subsp. subtilis str. 168 serA]; diiodophenylpyruvate reductase (EC 1.1.1.96)
   note: natural substrates
   ids: KEGG R00342; MetaCyc MALATE-DEH-RXN,RXN-10813_WOP; SABIO-RK 113; BRENDA BR29300,BS188027
2. (S)-malate = fumarate + H2O
   enzyme: fumarate hydratase (EC 4.2.1.2) [Homo sapiens FH; Mus musculus Fh; Saccharomyces cerevisiae S288C FUM1; Escherichia coli K-12 fumA, fumB, fumC, fumD, fumE; Arabidopsis thaliana FUM1, FUM2; Bacillus subtilis subsp. subtilis str. 168 fumC]; (S)-2-methylmalate dehydratase (EC 4.2.1.34)
   note: natural substrates
   ids: KEGG R01082; MetaCyc FUMHYDR-RXN; SABIO-RK 256; BRENDA BR3389
3. electron-transfer quinone + succinate = electron-transfer quinol + fumarate
   enzyme: succinate dehydrogenase (EC 1.3.5.1) [Homo sapiens SDHA, SDHB; Mus musculus Sdha, Sdhb; Saccharomyces cerevisiae S288C SDH1, SDH2, YJL045W; Escherichia coli K-12 frdA, frdB, sdhA, sdhB; Arabidopsis thaliana SDH1-1, SDH1-2, SDH2-1, SDH2-2, SDH2-3; Bacillus subtilis subsp. subtilis str. 168 sdhA, sdhB]
   note: natural substrates
   ids: MetaCyc RXN-14971
4. ATP + oxaloacetate = ADP + phosphoenolpyruvate + CO2
   enzyme: phosphoenolpyruvate carboxylase (EC 4.1.1.31) [Escherichia coli K-12 ppc; Arabidopsis thaliana PPC1, PPC2, PPC3, PPC4]; phosphoenolpyruvate carboxykinase (diphosphate) (EC 4.1.1.38); phosphoenolpyruvate carboxykinase (ATP) (EC 4.1.1.49) [Saccharomyces cerevisiae S288C PCK1; Escherichia coli K-12 pckA; Arabidopsis thaliana PCK1, PCK2; Bacillus subtilis subsp. subtilis str. 168 pckA]
   note: natural substrates
   ids: KEGG R00341; MetaCyc PEPCARBOXYKIN-RXN; SABIO-RK 151; BRENDA BR308
Gene names in square brackets are Swiss-Prot proteins with that EC number.

Pathway: superpathway of glyoxylate cycle and fatty acid degradation (MetaCyc pathway; reactions matched in BKMS-react)